“D‐pathway” for proton pumping in two crystal structures of cytochrome c oxidase from Rhodobacter sphaeroides
Deserts, Rivers, Pools, and Billabongs: Water Features of the Nitrogenase Proteins, and their Functions. Ian Dance, et al. Chembiochem. 2025 Sep 29;26(21). PMC12596930, F37

The “D‐pathway” for proton pumping in two crystal structures of cytochrome c oxidase from Rhodobacter sphaeroides. a) PDB 2GSM, 2.0 Å resolution. b) PDB 3FYE, 2.15 Å resolution. In both cases, the proton pump direction is right to left, towards 286Glu. 132Asp marks the entrance to the pathway, but the water wire commences at the second water molecule. As in the previous maps, residues from the same section of protein chain are colored similarly, and weaker longer C–H••O and O••Cπ interactions are colored magenta
